dimethyladenosine transferase 2, mitochondrial
KEGG ortholog K17653
Symbol: TFB2M
EC: 2.1.1.-

## Functional classification
  KEGG Orthology (KO) > Brite Hierarchies > Protein families: genetic information processing > Mitochondrial biogenesis
  Mitochondrial biogenesis > Mitochondrial DNA transcription, translation, and replication factors > Mitochondrial transcription and translation factors > Mitochondrial transcription factors

## Genes in model organisms
  Homo sapiens (human): TFB2M
  Mus musculus (house mouse): Tfb2m
  Drosophila melanogaster (fruit fly): mtTFB2
  Rattus norvegicus (rat): Tfb2m
  Danio rerio (zebrafish): tfb2m

## Cross-references
  GO: 0000179

## References
  Falkenberg M et al. Mitochondrial transcription factors B1 and B2 activate transcription of human mtDNA. Nat Genet 31:289-94 (2002) PMID:12068295
  Gaspari M et al. The mitochondrial RNA polymerase contributes critically to promoter specificity in mammalian cells. EMBO J 23:4606-14 (2004) PMID:15526033
